Protein lipoylation via endogenous pathway in Phytophthora infestans (strain T30-4) (Potato late blight agent)

Class: Protein modification

Sub-pathway: protein N(6)-(lipoyl)lysine from octanoyl-[acyl-carrier-protein]
Step 2 of 2: Lipoyl synthase, mitochondrial, gene PITG_14852, UniProt D0NP70, EC 2.8.1.8
  [[Fe-S] cluster scaffold protein carrying a second [4Fe-4S](2+) cluster] + N(6)-octanoyl-L-lysyl-[protein] + 2 oxidized [2Fe-2S]-[ferredoxin] + 2 S-adenosyl-L-methionine + 4 H(+) = [[Fe-S] cluster scaffold protein] + N(6)-[(R)-dihydrolipoyl]-L-lysyl-[protein] + 4 Fe(3+) + 2 hydrogen sulfide + 2 5'-deoxyadenosine + 2 L-methionine + 2 reduced [2Fe-2S]-[ferredoxin] [RHEA:16585]
  Cofactors: [4Fe-4S] cluster
  Location: Mitochondrion
  Evidence for the pathway: by sequence model
